Reaction: H+ + NADPH + 5alpha-Androstane-3,17-dione <-> NADP+ + 5alpha-Androstane-3beta-ol-17-one (SABIO-RK)

Oryctolagus cuniculus: carbonyl reductase (NADPH) (EC 1.1.1.184).
  - NADPH + 5alpha-Androstane-3,17-dione + H+ => NADP+ + 5alpha-Androstane-3beta-ol-17-one; rate law Michaelis-Menten; pH 5, 25 °C; Vmax 4.15e-05 mol s^-1 g^-1, Km(5alpha-Androstane-3,17-dione) 5.9e-05 M, concentration(NADPH) 8e-05 M, concentration(5alpha-Androstane-3,17-dione) 0 to 0.001 M
  - NADP+ + 5alpha-Androstane-3beta-ol-17-one => 5alpha-Androstane-3,17-dione + NADPH + H+; rate law Michaelis-Menten; pH 10, 25 °C; concentration(5alpha-Androstane-3beta-ol-17-one) 0 to 0.001 M, Vmax 0.0001113 mol s^-1 g^-1, concentration(NADP+) 0.00016 M, Km(5alpha-Androstane-3beta-ol-17-one) 0.00015 M
  - 5alpha-Androstane-3beta-ol-17-one + NADP+ => H+ + 5alpha-Androstane-3,17-dione + NADPH; rate law Michaelis-Menten; pH 10, 25 °C; Vmax 5e-06 mol s^-1 g^-1, concentration(NADP+) 0.00016 M, concentration(5alpha-Androstane-3beta-ol-17-one) 0 to 0.001 M, Km(5alpha-Androstane-3beta-ol-17-one) 0.0001 M
  - NADP+ + 5alpha-Androstane-3beta-ol-17-one => NADPH + 5alpha-Androstane-3,17-dione + H+; pH 10, 25 °C; Km(NADP+) 1e-06 M, concentration(NADP+) 0 to 0.00016 M, concentration(5alpha-Androstane-3beta-ol-17-one) 0.001 M